Organism: Dictyoglomus thermophilum (strain ATCC 35947 / DSM 3960 / H-6-12)

Sub-pathway: L-seryl-tRNA(Sec) from L-serine and tRNA(Sec)
Step 1 of 1: Serine--tRNA ligase, gene serS (DICTH_1273), UniProt B5YEY8, EC 6.1.1.11
  tRNA(Ser) + L-serine + ATP = L-seryl-tRNA(Ser) + AMP + diphosphate + H(+) [RHEA:12292]
  tRNA(Sec) + L-serine + ATP = L-seryl-tRNA(Sec) + AMP + diphosphate + H(+) [RHEA:42580]
  Location: Cytoplasm
  Evidence for the pathway: by sequence model

Pathway: selenocysteinyl-tRNA(Sec) biosynthesis (aminoacyl-trna biosynthesis) in Dictyoglomus thermophilum (strain ATCC 35947 / DSM 3960 / H-6-12).
